MNXR153766: Oxidation of tacrolimus in hepatocytes

Reaction: H(+) (MNXM1) + O2 (MNXM735438) + tacrolimus (MNXM737805) + NADPH (MNXM738702) = NADP(+) (MNXM5) + 12-HT or M-VI, 12-hydroxy tacrolimus (MNXM744401) + H2O (WATER)
Mass and charge balanced.
Compounds:
- H(+) (MNXM1; mnx:PROTON), H, charge 1, SMILES [H+]
- O2 (MNXM735438; chebi:15379), O2, charge 0, SMILES O=O
- tacrolimus (MNXM737805; metacycM:CPD-10016), C44H69NO12, charge 0, SMILES C=CC[C@@H]1/C=C(\C)C[C@H](C)C[C@H](OC)[C@H]2O[C@@](O)(C(=O)C(=O)N3CCCC[C@H]3C(=O)O[C@H](/C(C)=C/C3CC[C@@H](O)[C@H](OC)C3)[C@H](C)[C@@H](O)CC1=O)[C@H](C)C[C@@H]2OC
- NADPH (MNXM738702; chebi:57783), C21H26N7O17P3, charge -4, SMILES NC(=O)C1=CN([C@@H]2O[C@H](COP(=O)([O-])OP(=O)([O-])OC[C@H]3O[C@@H](N4C=NC5=C4N=CN=C5N)[C@H](OP(=O)([O-])[O-])[C@@H]3O)[C@@H](O)[C@H]2O)C=CC1
- NADP(+) (MNXM5; chebi:58349), C21H25N7O17P3, charge -3, SMILES NC(=O)C1=CC=C[N+]([C@@H]2O[C@H](COP(=O)([O-])OP(=O)([O-])OC[C@H]3O[C@@H](N4C=NC5=C4N=CN=C5N)[C@H](OP(=O)([O-])[O-])[C@@H]3O)[C@@H](O)[C@H]2O)=C1
- 12-HT or M-VI, 12-hydroxy tacrolimus (MNXM744401; biggM:12htacr), C44H69NO13, charge 0, SMILES C=CCC1/C=C(\C)CC(C)CC(OC)C(O)C(OC)C2OC(O)(C(=O)C2C)C(=O)N2CCCCC2C(=O)OC(C(C)=CC2CCC(O)C(OC)C2)C(C)C(O)CC1=O
- H2O (WATER; mnx:WATER), H2O, charge 0, SMILES [H]O[H]

The same reaction in each source database:
- BiGG 12HTACRhr (Oxidation of tacrolimus in hepatocytes): H2O H2O + Nicotinamide adenine dinucleotide phosphate + 12-HT or M-VI, 12-hydroxy tacrolimus = H+ + Nicotinamide adenine dinucleotide phosphate - reduced + O2 O2 + Tacrolimus
